Relations of Homo sapiens EPB41L4A-DT in Comparative Toxicogenomics Database, through Pathway Commons

EPB41L4A-DT is affected by 17beta-estradiol [PMID 31614463]; aldehyde [PMID 25014914]; all-trans-retinoic acid [PMID 23724009]; butanal [PMID 26079696]; pentanal [PMID 26079696]; propanal [PMID 26079696]; silicon dioxide [PMID 25895662]; sodium arsenite [PMID 34032870]; valproic acid [PMID 29154799].